kcnq3 (ZFIN:ZDB-GENE-070912-301)
Organism: Danio rerio
Type: Gene Ontology causal activity model

Annotated activities:
- kcnq3 acts causally upstream of or within chemical synaptic transmission [PMID 21692188]